Organism: Homo sapiens

Regulation collected from pathway and interaction resources:
1. Signalling regulators without a cited paper, each activates [this gene product]: DYRK2, MAPKAPK5, NPR2, PTK2B, RPS6KA2, WEE1, YES1 [Wang]
2. FOXP3 (Forkhead box protein P3) regulates transcription of [this gene product] [HTRIdb; PMID 20554955]
3. STAT3 (Signal transducer and activator of transcription 3) induces transcription of [this gene product] [ExTRI, NTNU.Curated, ReMap, TRRUST, DoRothEA confidence A; PMID 24376686]
4. Binding partners, no direction known: ACTB [HINT, HPRD; PMID 10851017, 14623863]; ANXA1 [BioGRID, HINT, HPRD, SPIKE; PMID 8557678, 12645011, 17932043, 16189514]; NCL [HPRD, SPIKE; PMID 14623863, 16189514]; [this gene product] [HINT, HPRD, Lit-BM-17; PMID 10673436, 10913138, 22903637]; S100B [HPRD, Lit-BM-17, SPIKE; PMID 10913138, 16189514]

Intercellular roles and location: extracellular, intracellular, ligand, receptor, secreted
NetPath pathways: Epidermal growth factor receptor (EGFR)

Target: S100A11
Identifier: P31949
Protein name: Protein S100-A11